aloenin (cpd22998) in ModelSEED biochemistry

formula C19H22O10, charge 0, mass 410.0; SMILES COc1cc(-c2c(C)cc(O)cc2O[C@@H]2O[C@H](CO)[C@@H](O)[C@H](O)[C@H]2O)oc(=O)c1; InChIKey KFJNVVJUICKJEQ-LQDZTQBFSA-N

MetaCyc CPD-11557

Consumed in:
- aloenin => hexaketide pyrone + D-Glucose (rxn21084)
- aloenin => D-Glucose + hexaketide pyrone (rxn44814)